SRGAP2 (SLIT-ROBO Rho GTPase activating protein 2)
Signalling relations curated in SPIKE. Organism: Homo sapiens.

- Member of: RhoGAPs (family)
- Interacts with: DISC1 (Y2H) [PMID 17043677, 17145710]; FASLG [PMID 19807924]; YWHAG (Y2H) [PMID 15324660, 17145710]; YWHAZ [PMID 15161933]